AVL9 (Homo sapiens): relations recorded in Comparative Toxicogenomics Database

AVL9 is affected by Aflatoxin B2 alpha [PMID 30157460]; N(alpha)-methyl-L-tryptophan [PMID 31054353]; Resveratrol [PMID 23557933]; Selenium [PMID 19244175]; Zinc deficiency [PMID 18593933]; aflatoxin B1 [PMID 27153756, 30157460]; benzo[a]pyrene [PMID 30157460, 32717239]; benzo[e]pyrene [PMID 30157460]; coumarin [PMID 35688186]; cyclosporin A [PMID 20106945, 25562108, 27989131]; hydrogen peroxide [PMID 18951874]; ivermectin [PMID 32959892]; methapyrilene [PMID 30157460]; nickel atom [PMID 25583101]; ozone [PMID 35430440]; sunitinib [PMID 31533062]; valproic acid [PMID 23179753, 25979313, 28001369, 29154799].